Equation: ATP + H2O = ADP + phosphate + H(+)
Participants:
- ATP [ATP(4−)]: CHEBI:30616; formula C10H12N5O13P3, charge -4; SMILES Nc1ncnc2c1ncn2[C@@H]1O[C@H](COP(=O)([O-])OP(=O)([O-])OP(=O)([O-])[O-])[C@@H](O)[C@H]1O
- H2O [water]: CHEBI:15377; formula H2O, charge 0; SMILES O
- ADP [ADP(3−)]: CHEBI:456216; formula C10H12N5O10P2, charge -3; SMILES Nc1ncnc2c1ncn2[C@@H]1O[C@H](COP(=O)([O-])OP(=O)([O-])[O-])[C@@H](O)[C@H]1O
- phosphate [hydrogenphosphate]: CHEBI:43474; formula HO4P, charge -2; SMILES O=P([O-])([O-])O
- H(+) [hydron]: CHEBI:15378; formula H, charge 1; SMILES [H+]
Reaction SMILES (left to right): NC1=NC=NC2=C1N=CN2[C@@H]1O[C@H](COP(=O)([O-])OP(=O)([O-])OP(=O)([O-])[O-])[C@@H](O)[C@H]1O.[H]O[H]>>NC1=NC=NC2=C1N=CN2[C@@H]1O[C@H](COP(=O)([O-])OP(=O)([O-])[O-])[C@@H](O)[C@H]1O.O=P([O-])([O-])O.[H+]
Status: approved, chemically balanced.
Specific form of: a ribonucleoside 5'-triphosphate + H2O = a ribonucleoside 5'-diphosphate + phosphate + H(+) (RHEA:23680)

- Salmonella paratyphi C (strain RKS4594): ruvB (C0Q2F5; by sequence model); rhlB (C0Q2V9; by sequence model)
- Salmonella phage P22 (Bacteriophage P22): 12 (P03006; by similarity)
- Salmonella schwarzengrund (strain CVM19633): ravA (B4TN47; by sequence model); rhlB (B4TNT3; by sequence model); ruvB (B4TYR7; by sequence model)
- Salmonella typhi: dnaB (P0A1Q5; by similarity); rho (P0A296; by sequence model); rhlB (P0A2P1; by sequence model); ruvB (P66756; by sequence model); ravA (Q8Z2R1; by sequence model)
- Salmonella typhimurium (strain LT2 / SGSC1412 / ATCC 700720): pduG (O31043; by similarity); dnaB (P0A1Q4; by similarity); rho (P0A295; by sequence model); rhlB (P0A2P0; by sequence model); recQ (P40724; by similarity); ruvB (P66755; by sequence model); uvrD (Q05311); ravA (Q8ZKW2; by sequence model); pduH (Q8ZNR6; by similarity); dinG (Q8ZQN7; by sequence model); rep (Q9L6S1; by sequence model)
- Scheffersomyces stipitis (strain ATCC 58785 / CBS 6054 / NBRC 10063 / NRRL Y-11545) (Yeast) (Pichia stipitis): TIF1 (A3GFI4); FAL1 (A3GFV3); MAK5 (A3GG51); DBP4 (A3GGE9); MPH1 (A3GH78; by similarity); DBP5 (A3GH91); ROK1 (A3GHW9); CHL1 (A3LN13; by similarity); PRP28 (A3LNL1); HAS1 (A3LNR6); DBP8 (A3LP87); DED1 (A3LQ01); PRP5 (A3LQ55); DBP2 (A3LQW7); DBP3 (A3LRW2); RRP3 (A3LS22; by similarity); DBP6 (A3LSJ2); DRS1 (A3LSN3); SUB2 (A3LST5); MRH4 (A3LT90); DBP9 (A3LV40); DPB7 (A3LWH3); DHH1 (A3LWX3); SPB4 (A3LX02; by similarity); DBP10 (A3LZT3)
- Scherffelia dubia (Green alga) (Chlamydomonas dubia): (O65314; by similarity)
- Schistosoma mansoni (Blood fluke): (P53470; by similarity); (P53471; by similarity)
- Schizophyllum commune (Split gill fungus): ACT1 (Q9Y702; by similarity); ACT2 (Q9Y896; by similarity)
- Sclerotinia sclerotiorum (strain ATCC 18683 / 1980 / Ss-1) (White mold) (Whetzelinia sclerotiorum): dbp8 (A7E436); dbp2 (A7E449); mak5 (A7EAY2); mph1 (A7EFH4; by similarity); prp28 (A7EGG4); tif1 (A7EGL7); sub2 (A7EIX7); ded1 (A7EJY3); dbp9 (A7EM78); fal1 (A7EM88); rrp3 (A7EML8; by similarity); prp5 (A7ENE0); INO80 (A7EQA8; by similarity); CHL1 (A7ERG1; by similarity); dbp10 (A7ESL7); dbp4 (A7ESL8); mrh4 (A7EWH6); dbp5 (A7EY76); dbp3 (A7EYW0); spb4 (A7F2S3; by similarity); drs1 (A7F4L5); dbp7 (A7F8V8)
- Sclerotinia sclerotiorum debilitation-associated virus (isolate Sclerotinia/China/Xie/-) (SsDRV): (Q6YI57)
- Seneca Valley virus (isolate -/United States/SSV-001/2002) (SVV): (Q155Z9; curator inference)
- Serratia proteamaculans (strain 568): rhlB (A8G828; by sequence model); ruvB (A8GFI7; by sequence model)
- Severe acute respiratory syndrome coronavirus 2 (2019-nCoV) (SARS-CoV-2): rep (P0DTD1; by similarity)
- Shallot virus X (ShVX): ORF1 (Q04575)
- Shewanella amazonensis (strain ATCC BAA-1098 / SB2B): ruvB (A1S6N8; by sequence model); rhlB (A1SAL1; by sequence model)
- Shewanella baltica (strain OS155 / ATCC BAA-1091): ruvB (A3D481; by sequence model); rhlB (A3D9I5; by sequence model)
- Shewanella baltica (strain OS185): ruvB (A6WNQ2; by sequence model); rhlB (A6WTD3; by sequence model)
- Shewanella baltica (strain OS195): ruvB (A9L3H7; by sequence model); rhlB (A9L5D5; by sequence model)
- Shewanella baltica (strain OS223): rhlB (B8E670; by sequence model); ruvB (B8EA75; by sequence model)
- Shewanella denitrificans (strain OS217 / ATCC BAA-1090 / DSM 15013): ruvB (Q12N10; by sequence model); rhlB (Q12S35; by sequence model)
- Shewanella frigidimarina (strain NCIMB 400): ruvB (Q081N9; by sequence model); rhlB (Q088J2; by sequence model)
- Shewanella halifaxensis (strain HAW-EB4): rhlB (B0TJ29; by sequence model); ruvB (B0TSA7; by sequence model)
- Shewanella loihica (strain ATCC BAA-1088 / PV-4): rhlB (A3Q9R3; by sequence model); ruvB (A3QEP3; by sequence model)
- Shewanella oneidensis (strain ATCC 700550 / JCM 31522 / CIP 106686 / LMG 19005 / NCIMB 14063 / MR-1): ruvB (Q8EEF3; by sequence model); rhlB (Q8EJQ5; by sequence model)
- Shewanella pealeana (strain ATCC 700345 / ANG-SQ1): rhlB (A8GZJ0; by sequence model); ruvB (A8H545; by sequence model)
- Shewanella piezotolerans (strain WP3 / JCM 13877): rhlB (B8CHZ1; by sequence model); ruvB (B8CNY1; by sequence model)
- Shewanella putrefaciens (strain CN-32 / ATCC BAA-453): ruvB (A4Y6S9; by sequence model); rhlB (A4YB09; by sequence model)
- Shewanella sediminis (strain HAW-EB3): ruvB (A8FUX0; by sequence model); rhlB (A8G0U0; by sequence model)
- Shewanella sp. (strain ANA-3): rhlB (A0KS84; by sequence model); ruvB (A0KWL9; by sequence model)
- Shewanella sp. (strain MR-4): ruvB (Q0HIZ1; by sequence model); rhlB (Q0HN76; by sequence model)
- Shewanella sp. (strain MR-7): rhlB (Q0HQL1; by sequence model); ruvB (Q0HUZ1; by sequence model)
- Shewanella sp. (strain W3-18-1): rhlB (A1RFB3; by sequence model); ruvB (A1RJQ2; by sequence model)
- Shewanella woodyi (strain ATCC 51908 / MS32): ruvB (B1KGX9; by sequence model); rhlB (B1KQF6; by sequence model)
- Shigella boydii serotype 18 (strain CDC 3083-94 / BS512): rhlB (B2TU12; by sequence model); ruvB (B2TWQ1; by sequence model)
- Shigella boydii serotype 4 (strain Sb227): rhlB (Q31UK5; by sequence model); ravA (Q31UP5; by sequence model); ruvB (Q322E6; by sequence model)
- Shigella dysenteriae serotype 1 (strain Sd197): ravA (Q329T5; by sequence model); rhlB (Q329V8; by sequence model); ruvB (Q32HA1; by sequence model)
- Shigella flexneri: rhlB (P0A8K0; by sequence model); deaD (P0A9P8; by sequence model); ettA (P0A9W5; by sequence model); dnaB (P0ACB1; by similarity); dnaC (P0AEF3; physiological direction left-to-right; by similarity); rho (P0AG33; by sequence model); ruvB (Q83KR5; by sequence model); dinG (Q83LU7; by sequence model); ravA (Q83PJ3; by sequence model)
- Shigella flexneri serotype 5b (strain 8401): ravA (Q0SYT0; by sequence model); rhlB (Q0SYX0; by sequence model); ruvB (Q0T3U6; by sequence model)
- Shigella sonnei (strain Ss046): rhlB (Q3YVI4; by sequence model); ravA (Q3YVQ0; by sequence model); ruvB (Q3Z2L8; by sequence model)
- Shouchella clausii (strain KSM-K16) (Alkalihalobacillus clausii): ruvB (Q5WHR5; by sequence model)
- Sigmodon hispidus (Hispid cotton rat): ACTB (Q91ZK5; by similarity)
- Simian hemorrhagic fever virus (SHFV): rep (Q68772)
- Simian virus 12 (strain wt100) (SV-12) (Baboon polyomavirus 1): (Q3L6L5; by similarity)
- Simian virus 40 (SV40): (P03070; curator inference; PMID:2826443, PMID:2826446, PMID:9016557)
- Sindbis virus (SINV): (P03317; by similarity)
- Sindbis virus subtype Ockelbo (strain Edsbyn 82-5) (OCKV) (Ockelbo virus): (P27283; by similarity)
- Sinorhizobium medicae (strain WSM419) (Ensifer medicae): ruvB (A6UCT7; by sequence model)
- Sodalis glossinidius (strain morsitans): rhlB (Q2NQB2; by sequence model); ruvB (Q2NTI8; by sequence model)
- Soil-borne wheat mosaic virus (strain United States/Nebraska/1981) (SBWMV): rep (Q89249)
- Solanum lycopersicum (Tomato) (Lycopersicon esculentum): (Q96481; by similarity); (Q96482; by similarity); (Q96483; by similarity); (Q96484; by similarity)
- Solanum tuberosum (Potato): AC58 (P30167; by similarity); AC71 (P30168; by similarity); AC75 (P30169; by similarity); AC85C (P30170; by similarity); AC97 (P30171; by similarity); AC100 (P30172; by similarity); AC101 (P30173; by similarity); (P81228; by similarity); (P81229; by similarity); (P93584; by similarity); (P93585; by similarity); (P93586; by similarity); (P93587; by similarity)
- Solenopsis invicta virus 3 (SINV-3): (C1JCT1; by similarity); (C1JCT2; by similarity)
- Solibacter usitatus (strain Ellin6076): ruvB (Q02AG6; by sequence model)
- Sorghum bicolor (Sorghum) (Sorghum vulgare): AC1 (P53504; by similarity)
- Southern elephant seal virus (SESV): (H6SU02; by similarity)
- Spermophilus citellus (European ground squirrel) (Citellus citellus): ACTB (Q4L0Y2; by similarity)
- Sphingopyxis alaskensis (strain DSM 13593 / LMG 18877 / RB2256) (Sphingomonas alaskensis): ruvB (Q1GWB6; by sequence model)
- Spinacia oleracea (Spinach): RH7 (Q41382)
- Spodoptera frugiperda ascovirus 1a (SfAV-1a): ORF9 (Q0E592)
- Spodoptera littoralis (Egyptian cotton leafworm): (Q11212; by similarity)
- Squalus acanthias (Spiny dogfish): CFTR (P26362; physiological direction left-to-right; by similarity)
- Squirrel monkey polyomavirus: large T (A8Y984; by similarity)
- St. louis encephalitis virus (strain MS1-7): (P09732; by similarity)
- Staphylococcus aureus (strain COL): cshA (Q5HEB9; by sequence model); pcrA (Q5HEL7); ruvB (Q5HFC2; by sequence model); recG (Q5HGK6; by similarity); addA (Q5HHB7; by sequence model); mfd (Q5HIH2; by sequence model)
- Staphylococcus aureus (strain JH1): addA (A6U074; by sequence model); ruvB (A6U2A9; by sequence model)
- Staphylococcus aureus (strain JH9): addA (A5IRE5; by sequence model); ruvB (A5ITG5; by sequence model)
- Staphylococcus aureus (strain MRSA252): cshA (Q6GEZ3; by sequence model); pcrA (Q6GFF2); ruvB (Q6GG63; by sequence model); recG (Q6GHK8; by similarity); addA (Q6GIC1; by sequence model); mfd (Q6GJG8; by sequence model)
- Staphylococcus aureus (strain MSSA476): cshA (Q6G7M9; by sequence model); pcrA (Q6G828); ruvB (Q6G8S8; by sequence model); recG (Q6G9Y6; by similarity); addA (Q6GAV9; by sequence model); mfd (Q6GBY5; by sequence model)
- Staphylococcus aureus (strain MW2): ruvB (P66759; by sequence model); cshA (Q7A0D2; by sequence model); pcrA (Q8NVT1); recG (Q8NX11; by similarity); addA (Q8NXE9; by sequence model); mfd (Q8NXZ6; by sequence model)
- Staphylococcus aureus (strain Mu3 / ATCC 700698): addA (A7X0I2; by sequence model); ruvB (A7X357; by sequence model)
- Staphylococcus aureus (strain Mu50 / ATCC 700699): pcrA (P64318); recG (P64324; by similarity); ruvB (P66757; by sequence model); cshA (Q99SH6; by sequence model); addA (Q99VC3; by sequence model); mfd (Q99WA0; by sequence model)
- Staphylococcus aureus (strain Newman): addA (A6QFH8; by sequence model); ruvB (A6QHI3; by sequence model)
- Staphylococcus aureus (strain USA300 / TCH1516): addA (A8Z073; by sequence model); ruvB (A8Z2G9; by sequence model)
- Staphylococcus aureus (strain USA300): cshA (Q2FF45; by sequence model); ruvB (Q2FG86; by sequence model); addA (Q2FIA8; by sequence model); mfd (Q2FJD8; by sequence model)
- Staphylococcus aureus (strain bovine RF122 / ET3-1): ruvB (Q2YT89; by sequence model); cshA (Q2YUH3; by sequence model); mfd (Q2YVY2; by sequence model); addA (Q2YWW4; by sequence model)
- Staphylococcus carnosus (strain TM300): addA (B9DIS2; by sequence model); ruvB (B9DNE4; by sequence model)
- Staphylococcus epidermidis (strain ATCC 12228 / FDA PCI 1200): mfd (Q8CMT1; by sequence model); addA (Q8CPT9; by sequence model); cshA (Q8CRP6; by sequence model); pcrA (Q8CRT9); ruvB (Q8CS91; by sequence model); recG (Q8CSV3; by similarity)
- Staphylococcus epidermidis (strain ATCC 35984 / DSM 28319 / BCRC 17069 / CCUG 31568 / BM 3577 / RP62A): cshA (Q5HME0; by sequence model); pcrA (Q5HN29); ruvB (Q5HNR0; by sequence model); recG (Q5HPW4; by similarity); addA (Q5HQJ4; by sequence model); mfd (Q5HRQ2; by sequence model)
- Staphylococcus haemolyticus (strain JCSC1435): mfd (Q4L3G0; by sequence model); addA (Q4L4Y3; by sequence model); ruvB (Q4L6Y6; by sequence model); cshA (Q4L7W0; by sequence model)
- Staphylococcus saprophyticus subsp. saprophyticus (strain ATCC 15305 / DSM 20229 / NCIMB 8711 / NCTC 7292 / S-41): mfd (Q49V12; by sequence model); addA (Q49WA6; by sequence model); ruvB (Q49Y79; by sequence model); cshA (Q49Z29; by sequence model)
- Stenotrophomonas maltophilia (strain K279a): ruvB (B2FRN4; by sequence model)
- Stenotrophomonas maltophilia (strain R551-3): ruvB (B4ST32; by sequence model)
- Sterkiella cavicola (Ciliate) (Histriculus cavicola): (O00937; by similarity)
- Sterkiella nova (Ciliate) (Oxytricha nova): (P12715; by similarity); MIC-ACT-1 (P55805; by similarity)
- Strawberry mild yellow edge-associated virus (SMYEaV): (P28897)
- Streptobacillus moniliformis (strain ATCC 14647 / DSM 12112 / NCTC 10651 / 9901): rho (D1AWS1; by sequence model)
- Streptococcus agalactiae serotype III (strain NEM316): addA (Q8E5T9; by sequence model); ruvB (Q8E7U6; by sequence model)
- Streptococcus agalactiae serotype Ia (strain ATCC 27591 / A909 / CDC SS700): addA (Q3K1I4; by sequence model); ruvB (Q3K3X8; by sequence model)
- Streptococcus agalactiae serotype V (strain ATCC BAA-611 / 2603 V/R): addA (Q8E061; by sequence model); ruvB (Q8E2D9; by sequence model)
- Streptococcus equi subsp. equi (strain 4047): ruvB (C0M7R2; by sequence model)
- Streptococcus equi subsp. zooepidemicus (strain H70): ruvB (C0MC84; by sequence model); addA (C0MGY6; by sequence model)
- Streptococcus equi subsp. zooepidemicus (strain MGCS10565): addA (B4U2H1; by sequence model); ruvB (B4U5F8; by sequence model)
- Streptococcus gordonii (strain Challis / ATCC 35105 / BCRC 15272 / CH1 / DL1 / V288): ruvB (A8AUH0; by sequence model); addA (A8AY33; by sequence model)
- Streptococcus mutans serotype c (strain ATCC 700610 / UA159): addA (Q8DT76; by sequence model); ruvB (Q8DWI4; by sequence model)
- Streptococcus pneumoniae (strain 70585): ruvB (C1CB34; by sequence model)
- Streptococcus pneumoniae (strain ATCC 700669 / Spain 23F-1): addA (B8ZQ32; by sequence model)
- Streptococcus pneumoniae (strain ATCC BAA-255 / R6): cshA (P0A4D8; by sequence model); ruvB (Q8CWU7; by sequence model); addA (Q8DPR6; by sequence model); ftsE (Q8DQH4; by similarity)
- Streptococcus pneumoniae (strain CGSP14): addA (B2IPX3; by sequence model); ruvB (B2ISI4; by sequence model)
- Streptococcus pneumoniae (strain Hungary19A-6): ruvB (B1I8Y6; by sequence model); addA (B1IBR6; by sequence model)
- Streptococcus pneumoniae (strain JJA): ruvB (C1CC50; by sequence model)
- Streptococcus pneumoniae (strain P1031): ruvB (C1CIE0; by sequence model)
- Streptococcus pneumoniae (strain Taiwan19F-14): ruvB (C1CPD4; by sequence model)
- Streptococcus pneumoniae serotype 19F (strain G54): addA (B5E4P5; by sequence model); ruvB (B5E6T3; by sequence model)
- Streptococcus pneumoniae serotype 4 (strain ATCC BAA-334 / TIGR4): cshA (P0A4D7; by sequence model); exp7 (P35597); recG (Q54900; by similarity); rexA (Q97QP9; by sequence model); ruvB (Q97SR6; by sequence model)
- Streptococcus pyogenes serotype M1: addA (Q9A0H3; by sequence model); ruvB (Q9A1Y1; by sequence model)
- Streptococcus pyogenes serotype M12 (strain MGAS2096): addA (Q1JCJ8; by sequence model); ruvB (Q1JE69; by sequence model)
- Streptococcus pyogenes serotype M12 (strain MGAS9429): addA (Q1JMH5; by sequence model); ruvB (Q1JP25; by sequence model)
- Streptococcus pyogenes serotype M18 (strain MGAS8232): addA (Q8P1J2; by sequence model); ruvB (Q8P302; by sequence model)
- Streptococcus pyogenes serotype M2 (strain MGAS10270): addA (Q1JHM1; by sequence model); ruvB (Q1JJ71; by sequence model)
- Streptococcus pyogenes serotype M28 (strain MGAS6180): addA (Q48UB8; by sequence model); ruvB (Q48VY1; by sequence model)
- Streptococcus pyogenes serotype M3 (strain ATCC BAA-595 / MGAS315): addA (P0CZ52; by sequence model); ruvB (P0DF50; by sequence model)
- Streptococcus pyogenes serotype M3 (strain SSI-1): addA (P0CZ53; by sequence model); ruvB (P0DF51; by sequence model)
- Streptococcus pyogenes serotype M4 (strain MGAS10750): addA (Q1J7E4; by sequence model); ruvB (Q1J924; by sequence model)
- Streptococcus pyogenes serotype M49 (strain NZ131): ruvB (B5XJ28; by sequence model); addA (B5XKR4; by sequence model)
- Streptococcus pyogenes serotype M5 (strain Manfredo): ruvB (A2RC05; by sequence model); addA (A2RFA8; by sequence model)
- Streptococcus pyogenes serotype M6 (strain ATCC BAA-946 / MGAS10394): addA (Q5XCW6; by sequence model); ruvB (Q5XEE4; by sequence model)
- Streptococcus sanguinis (strain SK36): ruvB (A3CK22; by sequence model); addA (A3CNT9; by sequence model)
- Streptococcus suis (strain 05ZYH33): ruvB (A4VSD3; by sequence model); addA (A4VUD2; by sequence model)
- Streptococcus suis (strain 98HAH33): ruvB (A4VYM0; by sequence model); addA (A4W0M7; by sequence model)
- Streptococcus thermophilus (strain ATCC BAA-491 / LMD-9): ruvB (Q03IE9; by sequence model); addA (Q03IZ8; by sequence model)
- Streptococcus thermophilus (strain CNRZ 1066): ruvB (Q5LXQ9; by sequence model); addA (Q5LY80; by sequence model)
- Streptococcus uberis (strain ATCC BAA-854 / 0140J): addA (B9DRV0; by sequence model); ruvB (B9DSU1; by sequence model)
- Streptomyces avermitilis (strain ATCC 31267 / DSM 46492 / JCM 5070 / NBRC 14893 / NCIMB 12804 / NRRL 8165 / MA-4680): ruvB (Q820F3; by sequence model)
- Streptomyces coelicolor (strain ATCC BAA-471 / A3(2) / M145): rho (Q9FC33; by sequence model); ruvB (Q9L291; by sequence model)
- Streptomyces griseus subsp. griseus (strain JCM 4626 / CBS 651.72 / NBRC 13350 / KCC S-0626 / ISP 5235): ruvB (B1W3G4; by sequence model)
- Streptosporangium roseum (strain ATCC 12428 / DSM 43021 / JCM 3005 / KCTC 9067 / NCIMB 10171 / NRRL 2505 / NI 9100): rho (D2B129; by sequence model)
- Strongylocentrotus purpuratus (Purple sea urchin): PRP1 (O17438); (P12431; by similarity); CYIIIB (P18499; by similarity); CYIA (P53472; by similarity); CYIB (P53473; by similarity); CYIIIA (P53474; by similarity); CYIIB (P69005; by similarity); CYIIA (Q07903; by similarity)
- Stutzerimonas stutzeri (strain A1501) (Pseudomonas stutzeri): ruvB (A4VNA3; by sequence model)
- Styela clava (Sea squirt): (P26198; by similarity); TB12 (P53475; by similarity)
- Styela plicata (Wrinkled sea squirt) (Ascidia plicata): (Q00214; by similarity); (Q00215; by similarity)
- Subterranean clover stunt C2 alphasatellite (SCSC2A): C2 (Q87009)
- Subterranean clover stunt C6 alphasatellite (SCSC6A): C6 (Q87013)
- Subterranean clover stunt virus (strain F) (SCSV): DNA-R (Q9ICP7)
- Suillus bovinus (Jersey cow bolete) (Boletus bovinus): ACT1 (Q9Y701; by similarity); ACT2 (Q9Y707; by similarity)
- Sulfurimonas denitrificans (strain ATCC 33889 / DSM 1251) (Thiomicrospira denitrificans (strain ATCC 33889 / DSM 1251)): ruvB (Q30PX6; by sequence model)
- Sulfurovum sp. (strain NBC37-1): ruvB (A6QC28; by sequence model)
- Sunn-hemp mosaic virus (SHMV) (TMV strain cowpea): (P89202)
- Symbiobacterium thermophilum (strain DSM 24528 / JCM 14929 / IAM 14863 / T): addA (Q67MD5; by sequence model); ruvB (Q67Q97; by sequence model)
- Synechococcus sp. (strain ATCC 27144 / PCC 6301 / SAUG 1402/1) (Anacystis nidulans): ruvB (Q5N474; by sequence model)
- Synechococcus sp. (strain CC9311): ruvB (Q0IDW1; by sequence model)
- Synechococcus sp. (strain CC9605): ruvB (Q3AND8; by sequence model)
- Synechococcus sp. (strain CC9902): ruvB (Q3B0J1; by sequence model)
- Synechococcus sp. (strain JA-2-3B'a(2-13)) (Cyanobacteria bacterium Yellowstone B-Prime): ruvB (Q2JP68; by sequence model)
- Synechococcus sp. (strain JA-3-3Ab) (Cyanobacteria bacterium Yellowstone A-Prime): ruvB2 (Q2JTJ1; by sequence model); ruvB1 (Q2JTM7; by sequence model)
- Synechococcus sp. (strain RCC307): ruvB (A5GQ68; by sequence model)
- Synechococcus sp. (strain WH7803): ruvB (A5GI46; by sequence model)
- Syntrophobacter fumaroxidans (strain DSM 10017 / MPOB): ruvB (A0LGY6; by sequence model)
- Syntrophomonas wolfei subsp. wolfei (strain DSM 2245B / Goettingen): ruvB (Q0AX16; by sequence model); addA (Q0AXU8; by sequence model)
- Syntrophotalea carbinolica (strain DSM 2380 / NBRC 103641 / GraBd1) (Pelobacter carbinolicus): ruvB (Q3A230; by sequence model)
- Syntrophus aciditrophicus (strain SB): ruvB (Q2LRA8; by sequence model)
- Taenia solium (Pork tapeworm): ACT1 (P68555; by similarity)
- Taeniopygia guttata (Zebra finch) (Poephila guttata): EIF4A3 (B5FZY7; by similarity)
- Takifugu rubripes (Japanese pufferfish) (Fugu rubripes): cct4 (P53451; by similarity); (P53480; by similarity); acta1b (P53482; by similarity); (P53483; by similarity); actbb (P53485; by similarity); actbc (P53486; by similarity); acta1a (P68140; by similarity); actba (P68142; by similarity); rent1 (Q98TR3; by similarity)
- Tembusu virus (TMUV): (G1CRV4; by similarity)
- Teredinibacter turnerae (strain ATCC 39867 / T7901): ruvB (C5BQT4; by sequence model)
- Tetrahymena pyriformis: (P10993; by similarity)
- Tetrahymena thermophila: (P10992; by similarity); TPA9 (Q95050)
- Theiler's murine encephalomyelitis virus (strain BeAn 8386) (TMEV): (P08544; curator inference)
- Theiler's murine encephalomyelitis virus (strain DA) (TMEV): (P13899; curator inference)
- Theiler's murine encephalomyelitis virus (strain GDVII) (TMEV): (P08545; curator inference)
- Thermoanaerobacter pseudethanolicus (strain ATCC 33223 / 39E) (Clostridium thermohydrosulfuricum): ruvB (B0K956; by sequence model); addA (B0KDB7; by sequence model)
- Thermoanaerobacter sp. (strain X514): ruvB (B0K0L8; by sequence model); addA (B0K213; by sequence model)
- Thermobifida fusca (strain YX): ruvB (Q47N43; by sequence model)
- Thermococcus barophilus (strain DSM 11836 / MP): alhr2 (F0LJX3; curator inference; PMID:34206878)
- Thermococcus gammatolerans (strain DSM 15229 / JCM 11827 / EJ3): TGAM_1188 (C5A628; by sequence model); pan (C5A6P8; physiological direction left-to-right; by sequence model)
- Thermococcus kodakarensis (strain ATCC BAA-918 / JCM 12380 / KOD1) (Pyrococcus kodakaraensis (strain KOD1)): TK0338 (Q5JG26; by sequence model); hel308 (Q5JGV6; by sequence model); pan (Q5JHS5; physiological direction left-to-right; by sequence model); rgy (Q6F598; by sequence model)
- Thermococcus onnurineus (strain NA1): TON_0562 (B6YUL3; by sequence model); pan (B6YXR2; physiological direction left-to-right; by sequence model)
- Thermodesulfovibrio yellowstonii (strain ATCC 51303 / DSM 11347 / YP87): ruvB (B5YKE9; by sequence model)
- Thermomicrobium roseum (strain ATCC 27502 / DSM 5159 / P-2): ruvB (B9KZ09; by sequence model)
- Thermomyces lanuginosus (Thermophilic fungus) (Humicola lanuginosa): (P10365; by similarity)
- Thermoplasma volcanium (strain ATCC 51530 / DSM 4299 / JCM 9571 / NBRC 15438 / GSS1): hel308 (Q97AI2; by sequence model); TV0621 (Q97B38; by sequence model)
- Thermosipho melanesiensis (strain DSM 12029 / CIP 104789 / BI429): ruvB (A6LN82; by sequence model)
- Thermostichus vulcanus (Synechococcus vulcanus): kaiC (Q6L8J9; by sequence model)
- Thermosynechococcus vestitus (strain NIES-2133 / IAM M-273 / BP-1): kaiC (Q79V60; by sequence model); ruvB (Q8DGR1; by sequence model)
- Thermotoga petrophila (strain ATCC BAA-488 / DSM 13995 / JCM 10881 / RKU-1): ruvB (A5ILH0; by sequence model)
- Thermotoga sp. (strain RQ2): ruvB (B1LAU3; by sequence model)
- Thioalkalivibrio sulfidiphilus (strain HL-EbGR7): ruvB (B8GUJ4; by sequence model)
- Thiobacillus denitrificans (strain ATCC 25259 / T1): ruvB (Q3SGT3; by sequence model)
- Tick-borne encephalitis virus (strain Hypr) (TBEV): (Q01299; by similarity)
- Tick-borne encephalitis virus Far Eastern subtype (strain Sofjin) (SOFV) (Sofjin virus): (P07720; by similarity)
- Tick-borne powassan virus (strain LB) (POWV) (Powassan virus): (Q04538; by similarity)
- Tobacco mild green mosaic virus (TMGMV) (TMV strain U2): (P18339)
- Tobacco mosaic virus (strain B935A) (TMV): (Q9YQ08)
- Tobacco mosaic virus (strain Korean NC 82) (TMV): (P30738)
- Tobacco mosaic virus (strain OM) (TMV): (O93058)
- Tobacco mosaic virus (strain Rakkyo) (TMV-R): (Q98745)
- Tobacco mosaic virus (strain vulgare) (TMV) (Tobacco mosaic virus (strain U1)): (P03586)
- Tobacco rattle virus (isolate PpK20) (TRV): (Q9J942)
- Tobacco rattle virus (strain PSG): (P05079)
- Tobacco rattle virus (strain SYM): (P05080)
- Tobamovirus Ob: (P90211)
- Tolumonas auensis (strain DSM 9187 / NBRC 110442 / TA 4): rhlB (C4LB49; by sequence model); ruvB (C4LBN0; by sequence model)
- Tomato brown rugose fruit virus (isolate TOBRFV/Tomato/Jordan/Tom1-Jo/2015) (ToBRFV): (A0A0S2T050; by similarity)
- Tomato mosaic virus (strain Kazakh K1) (ToMV) (TMV strain K1): (Q9Q1T8)
- Tomato mosaic virus (strain Kazakh K2) (ToMV) (TMV strain K2): (P89676)
- Tomato mosaic virus (strain L) (ToMV) (TMV strain tomato): (P03587)
- Tomato mosaic virus (strain S-1) (ToMV): (Q9YKD6)
- Toxoplasma gondii: ACT1 (P53476; by similarity)
- Treponema denticola (strain ATCC 35405 / DSM 14222 / CIP 103919 / JCM 8153 / KCTC 15104): ruvB (P61538; by sequence model)
- Treponema pallidum (strain DSM 117211 / Nichols): dnaB (O83097; by similarity); priA (O83258; by sequence model); rho (O83281; by sequence model); soj (O83296; by similarity); ruvB (P96115; by sequence model); recG (P96130; by similarity)
- Triakis scyllium (Banded houndshark) (Hemigaleus pingi): actg1 (Q8JJB8; by similarity)
- Trichlorobacter lovleyi (strain ATCC BAA-1151 / DSM 17278 / SZ) (Geobacter lovleyi): ruvB (B3E468; by sequence model)
- Trichoderma reesei (Filamentous fungus) (Hypocrea jecorina): act (Q99023; by similarity)
- Trichodesmium erythraeum (strain IMS101): ruvB (Q115Z7; by sequence model)
- Trichoplusia ni ascovirus 2c (TnAV-2c): ORF161 (Q06VC2)
- Trichormus variabilis (strain ATCC 29413 / PCC 7937) (Anabaena variabilis): ruvB (Q3MEF4; by sequence model)
- Trichosurus vulpecula (Brush-tailed possum): ACTB (P60707; by similarity); ACTG1 (P63257; by similarity); CFTR (Q5D1Z7; physiological direction left-to-right; by similarity)
- Trieres chinensis (Marine centric diatom) (Odontella sinensis): dnaB (P49519; by similarity)
- Triticum aestivum (Wheat): (P41378)
- Tropheryma whipplei (strain TW08/27) (Whipple's bacillus): ruvB (Q83HN0; by sequence model)
- Tropheryma whipplei (strain Twist) (Whipple's bacillus): ruvB (Q83MZ8; by sequence model)
- Trypanosoma brucei brucei: (P12432; by similarity); (P12433; by similarity); HEL64 (Q26696)
- Trypanosoma cruzi: (P53477; by similarity)
- Trypanosoma cruzi (strain CL Brener): Tc00.1047053511585.190 (Q4E162)
- Turnip vein-clearing virus (TVCV): (Q88920)
- Ureaplasma parvum serovar 3 (strain ATCC 27815 / 27 / NCTC 11736): ruvB (B1AJ89; by sequence model)
- Ureaplasma parvum serovar 3 (strain ATCC 700970): ruvB (Q9PQ42; by sequence model)
- Ureaplasma urealyticum serovar 10 (strain ATCC 33699 / Western): ruvB (B5ZBT5; by sequence model)
- Usutu virus (USUV): (Q5WPU5; by similarity)
- Vaccinia virus (strain Ankara) (VACV): OPG084 (O57193; by similarity)
- Vaccinia virus (strain Copenhagen) (VACV): OPG084 (P20502; by similarity)
- Vaccinia virus (strain Tian Tan) (VACV): OPG084 (Q9JFC3; by similarity)
- Vairimorpha ceranae (strain BRL01) (Microsporidian parasite) (Nosema ceranae): SSL2 (C4V922; by similarity)
- Vanderwaltozyma polyspora (strain ATCC 22028 / DSM 70294 / BCRC 21397 / CBS 2163 / NBRC 10782 / NRRL Y-8283 / UCD 57-17) (Kluyveromyces polysporus): MRH4 (A7TE77); FAL1 (A7TEF4); MAK5 (A7TEG8); DBP6 (A7TFZ9); DHH1 (A7TGU7); DBP10 (A7TGW7); DBP3 (A7TJ36); DBP4 (A7TJ71); INO80 (A7TJI3; by similarity); PRP5 (A7TJK8); DRS1 (A7TJM9); SPB4 (A7TJS7; by similarity); SUB2-2 (A7TJT7); TIF1 (A7TK55); DBP8 (A7TK63); DED1 (A7TKR8); SUB2-1 (A7TLA0); DBP7 (A7TNT1); DBP9 (A7TPC9); RRP3 (A7TS37; by similarity); MPH1 (A7TSV4; by similarity); ROK1 (A7TT88); CHL1 (A7TTL0; by similarity); DBP2 (A7TTT5)
- Variola virus: OPG084 (P0DSU6; by similarity)
- Variola virus (isolate Human/India/Ind3/1967) (VARV) (Smallpox virus): OPG084 (P0DSU5; by similarity)
- Variovorax paradoxus (strain S110): ruvB (C5CM03; by sequence model)
- Venezuelan equine encephalitis virus (VEEV): (Q8V294; by similarity)
- Venezuelan equine encephalitis virus (strain 3880) (VEEV): (P36327; by similarity)
- Venezuelan equine encephalitis virus (strain Mena II) (VEEV): (Q9WJC7; by similarity)
- Venezuelan equine encephalitis virus (strain P676) (VEEV): (P36328; by similarity)
- Venezuelan equine encephalitis virus (strain Trinidad donkey) (VEEV): (P27282; by similarity)
- Verminephrobacter eiseniae (strain EF01-2): ruvB (A1WQ68; by sequence model)
- Vesicomyosocius okutanii subsp. Calyptogena okutanii (strain HA): ruvB (A5CW96; by sequence model)
- Vibrio atlanticus (strain LGP32) (Vibrio splendidus (strain Mel32)): rhlB (B7VME9; by sequence model); ruvB (B7VMI4; by sequence model)
- Vibrio campbellii (strain ATCC BAA-1116): rhlB (A7MXT4; by sequence model); ruvB (A7N1I0; by sequence model)
- Vibrio cholerae serotype O1 (strain ATCC 39315 / El Tor Inaba N16961): ruvB (Q9KR02; by sequence model); rhlB (Q9KV52; by sequence model)
- Vibrio cholerae serotype O1 (strain ATCC 39541 / Classical Ogawa 395 / O395): rhlB (A5F3R4; by sequence model); ruvB (A5F760; by sequence model)
- Vibrio cholerae serotype O1 (strain M66-2): ruvB (C3LNE8; by sequence model); rhlB (C3LQR1; by sequence model)
- Vibrio parahaemolyticus serotype O3:K6 (strain RIMD 2210633): rhlB (Q87KH5; by sequence model); ruvB (Q87QU7; by sequence model)
- Vibrio vulnificus (strain CMCP6): rhlB (Q8DDN6; by sequence model)
- Vibrio vulnificus (strain YJ016): rhlB (Q7MGP7; by sequence model); ruvB (Q7MJ78; by sequence model)
- Volvox carteri (Green alga): (P20904; by similarity)
- WU polyomavirus (WUPyV): (A5HBG1; by similarity)
- Wesselsbron virus (WSLV): (C5H431)
- West Nile virus (WNV): (P06935; by similarity)
- Western equine encephalitis virus (WEEV): (P13896; by similarity)
- Whataroa virus (WHATV): (H6SU08; by similarity)
- White bream virus (isolate Blicca bjoerkna L./Germany/DF24/00) (WBV): rep (Q008X6)
- White clover mosaic virus (strain M) (WCMV): (P09498)
- White clover mosaic virus (strain O) (WCMV): (P15402)
- Wolbachia pipientis subsp. Culex pipiens (strain wPip): ruvB (B3CMH5; by sequence model)
- Wolbachia pipientis wMel: ruvB (P61539; by sequence model)
- Wolbachia sp. subsp. Brugia malayi (strain TRS): ruvB (Q5GT33; by sequence model)
- Wolbachia sp. subsp. Drosophila simulans (strain wRi): ruvB (C0R4X2; by sequence model)
- Wolinella succinogenes (strain ATCC 29543 / DSM 1740 / CCUG 13145 / JCM 31913 / LMG 7466 / NCTC 11488 / FDC 602W) (Vibrio succinogenes): ruvB (Q7M879; by sequence model)
- Xanthomonas campestris pv. campestris (strain 8004): rhlB (Q4UPY5; by sequence model); ruvB (Q4UXL7; by sequence model)
- Xanthomonas campestris pv. campestris (strain ATCC 33913 / DSM 3586 / NCPPB 528 / LMG 568 / P 25): rhlB (Q8P4D4; by sequence model); ruvB (Q8P6E7; by sequence model)
- Xanthomonas campestris pv. campestris (strain B100): ruvB (B0RPY7; by sequence model); rhlB (B0RWT6; by sequence model)
- Xanthomonas citri pv. citri (strain 306): virB11 (A0AAI7ZGA5; physiological direction left-to-right; by similarity); virD4 (A0AAI7ZGC9; physiological direction left-to-right; by similarity); rhlB (Q8PFZ3; by sequence model); ruvB (Q8PHV2; by sequence model)
- Xanthomonas euvesicatoria pv. vesicatoria (strain 85-10) (Xanthomonas campestris pv. vesicatoria): rhlB (Q3BNH8; by sequence model); ruvB (Q3BQF5; by sequence model)
- Xanthomonas oryzae pv. oryzae (strain KACC10331 / KXO85): rhlB (Q5GUR8; by sequence model); ruvB (Q5H2A4; by sequence model)
- Xanthomonas oryzae pv. oryzae (strain MAFF 311018): ruvB (Q2P575; by sequence model)
- Xanthomonas oryzae pv. oryzae (strain PXO99A): ruvB (B2STK0; by sequence model)
- Xenopus borealis (Kenyan clawed frog): actb (P15475; by similarity)
- Xenopus tropicalis (Western clawed frog) (Silurana tropicalis): hfm1 (A2RUV5; by similarity); rad54l2 (A4IHD2; by similarity); fignl1 (A4IHT0; by similarity); chd8 (B5DE69; by sequence model); eif4a3 (B7ZTW1; by similarity); dna2 (F6QXW0; by similarity); mcm9 (F6RIX4; by similarity); (P20399; by similarity); ddx6 (Q0IHV9; by similarity); get3 (Q0IIZ2; by similarity); smarcal1 (Q0P4U8; physiological direction left-to-right; by similarity); mcm8 (Q0V9Q6; by similarity); afg2b (Q0VA52; by similarity); zmcm3 (Q28BS0); mmcm6 (Q28CM3); mcm5 (Q561P5; physiological direction left-to-right; by similarity); smarcad1 (Q5FWR0; physiological direction left-to-right; by similarity); ddx1 (Q5XH91; physiological direction left-to-right; by similarity); mcm2 (Q6DIH3; physiological direction left-to-right; by similarity); rhot2 (Q6DIS1; physiological direction left-to-right; by similarity); vcp (Q6GL04; by similarity); mcm4 (Q6GL41; physiological direction left-to-right; by similarity); actb (Q6NVA9; by similarity); mcm7 (Q6NX31; physiological direction left-to-right; by similarity); zmcm6 (Q6P1V8); actg1 (Q6P378; by similarity); actc1 (Q6P640; by similarity); act3 (Q6P8G3; by similarity)
- Xylella fastidiosa (strain 9a5c): rho (Q9PA21; by sequence model); rhlB (Q9PA24; by sequence model); ruvB (Q9PC79; by sequence model)
- Xylella fastidiosa (strain M12): ruvB (B0U2E3; by sequence model)
- Xylella fastidiosa (strain M23): ruvB (B2I4T1; by sequence model)
- Xylella fastidiosa (strain Temecula1 / ATCC 700964): rhlB (Q879Y6; by sequence model); ruvB (Q87D00; by sequence model)
- Yarrowia lipolytica (strain CLIB 122 / E 150) (Yeast) (Candida lipolytica): PEX6 (P36966; physiological direction left-to-right; by similarity); DBP9 (Q6BZR4); PRP28 (Q6C024); DHH1 (Q6C0X2); RAD5 (Q6C2R8; physiological direction left-to-right; by similarity); FAL1 (Q6C347); MRH4 (Q6C3J3); RVB2 (Q6C3X6); DBP5 (Q6C3X7); DBP2 (Q6C4D4); DBP8 (Q6C799); KU80 (Q6C7B9); HAS1 (Q6C7D2); DBP10 (Q6C7X8); DBP7 (Q6C835); DBP3 (Q6C9P3); SWR1 (Q6CA87; by similarity); CHL1 (Q6CAX3; by similarity); RVB1 (Q6CB52); DED1 (Q6CB69); KU70 (Q6CCK2); PRP5 (Q6CCZ1); DBP6 (Q6CDN5); ROK1 (Q6CDS6); TIF1 (Q6CDV4); DRS1 (Q6CEB8); DBP4 (Q6CGD1); RRP3 (Q6CH58; by similarity); SUB2 (Q6CH90); KAR2 (Q99170; by similarity); ACT1 (Q9UVF3; by similarity)
- Yellow fever virus (isolate Angola/14FA/1971) (YFV): (Q1X881)
- Yellow fever virus (isolate Ethiopia/Couma/1961) (YFV): (Q074N0)
- Yellow fever virus (isolate Ivory Coast/1999) (YFV): (Q6J3P1)
- Yellow fever virus (isolate Ivory Coast/85-82H/1982) (YFV): (Q98803)
- Yellow fever virus (isolate Uganda/A7094A4/1948) (YFV): (Q1X880)
- Yellow fever virus (strain 17D vaccine) (YFV): (P03314)
- Yellow fever virus (strain French neurotropic vaccine FNV) (YFV): (Q89277)
- Yellow fever virus (strain Ghana/Asibi/1927) (YFV): (Q6DV88)
- Yellow fever virus (strain Trinidad/TRINID79A/1979) (YFV): (Q9YRV3)
- Yersinia enterocolitica serotype O:8 / biotype 1B (strain NCTC 13174 / 8081): ravA (A1JHR5; by sequence model); ruvB (A1JRJ5; by sequence model)
- Yersinia pestis: rhlB (Q8ZAD8; by sequence model); ruvB (Q8ZEU5; by sequence model); ravA (Q8ZJT1; by sequence model)
- Yersinia pestis (strain Pestoides F): ruvB (A4TJK0; by sequence model); rhlB (A4TRC8; by sequence model); ravA (A4TSH9; by sequence model)
- Yersinia pestis bv. Antiqua (strain Angola): ravA (A9QYG5; by sequence model); ruvB (A9QYX2; by sequence model)
- Yersinia pestis bv. Antiqua (strain Antiqua): ruvB (Q1C814; by sequence model); rhlB (Q1CBQ4; by sequence model); ravA (Q1CC48; by sequence model)
- Yersinia pestis bv. Antiqua (strain Nepal516): ruvB (Q1CJG5; by sequence model); rhlB (Q1CNK3; by sequence model); ravA (Q1CNU2; by sequence model)
- Yersinia pseudotuberculosis serotype I (strain IP32953): ruvB (Q66AT9; by sequence model); rhlB (Q66G19; by sequence model); ravA (Q66GH6; by sequence model)
- Yersinia pseudotuberculosis serotype IB (strain PB1/+): rhlB (B2K046; by sequence model); ruvB (B2K324; by sequence model); ravA (B2K7I7; by sequence model)
- Yersinia pseudotuberculosis serotype O:1b (strain IP 31758): ravA (A7FCN1; by sequence model); rhlB (A7FD47; by sequence model); ruvB (A7FIC5; by sequence model)
- Yersinia pseudotuberculosis serotype O:3 (strain YPIII): ruvB (B1JLL0; by sequence model); rhlB (B1JQ11; by sequence model); ravA (B1JR27; by sequence model)
- Youcai mosaic virus (YoMV): (Q66220)
- Zea mays (Maize): RH3A (A0A1D6GDY8; curator inference); RH3B (A0A1D6LAB7; curator inference); ACT1 (P02582; by similarity); (Q41741); ROA1 (Q43704); ROA3 (Q9SX03); ROA2 (Q9SX04)
- Zika virus (ZIKV): (Q32ZE1; by similarity)
- Zika virus (isolate ZIKV/Human/Cambodia/FSS13025/2010) (ZIKV): (A0A142I5B9; by similarity)
- Zika virus (isolate ZIKV/Human/French Polynesia/10087PF/2013) (ZIKV): (A0A024B7W1; by similarity)
- Zygosaccharomyces rouxii (Yeast) (Saccharomyces rouxii): TEF3 (C5E4D9; by similarity); SSB1 (Q707X3; by similarity)
- Zymomonas mobilis subsp. mobilis (strain ATCC 31821 / ZM4 / CP4): ruvB (Q5NR72; by sequence model)

Literature: PMID:15576788, PMID:8529670, PMID:38386260

Enzyme classification: EC 3.6.4.10, non-chaperonin molecular chaperone ATPase; EC 3.6.4.12, DNA helicase; EC 3.6.4.13, RNA helicase; EC 3.6.4.6, vesicle-fusing ATPase; EC 3.6.4.7, peroxisome-assembly ATPase; EC 5.6.2.3, DNA 5'-3' helicase; EC 5.6.2.4, DNA 3'-5' helicase; EC 5.6.2.5, RNA 5'-3' helicase; EC 5.6.2.6, RNA 3'-5' helicase
Gene Ontology function: GO:0016887 ATP hydrolysis activity
Cross-references: EcoCyc ATPASE-RXN; MetaCyc ATPASE-RXN; KEGG R00086
Comment: Possibly: RHEA:13065 part of RHEA:20988
Rhea entry RHEA:13065. (part 7 of 7)
